MNXR184841: ribonucleoside-triphosphate reductase (formate)

Reaction: GTP + formate = CO2 + H2O
Not balanced or not checked.
Compounds:
- GTP (MNXM1103553; chebi:37565), C10H12N5O14P3, charge -4, SMILES NC1=NC2=C(N=CN2[C@@H]2O[C@H](COP(=O)([O-])OP(=O)([O-])OP(=O)([O-])[O-])[C@@H](O)[C@H]2O)C(=O)N1
- formate (MNXM39; chebi:15740), CHO2, charge -1, SMILES [H]C(=O)[O-]
- CO2 (MNXM13; chebi:16526), CO2, charge 0, SMILES O=C=O
- H2O (WATER; mnx:WATER), H2O, charge 0, SMILES [H]O[H]
EC numbers: 1.1.98.6 (ribonucleoside-triphosphate reductase (formate))

The same reaction in each source database:
- ModelSEED rxn42885: GTP + Formate + H+ = H2O + CO2
